EDF1 (endothelial differentiation-related factor 1)
Signalling relations curated in SPIKE. Organism: Homo sapiens.

- Interacts with: CALM1 (IP) [PMID 16189514]; ATF1 (Y2H) [PMID 17145710]; PPARG (IP) [PMID 12040021, 16189514]; NR5A2 (Y2H) [PMID 17145710]; NR5A1 (IP) [PMID 16189514]; RXRA (IP) [PMID 16189514]; FOS (Y2H) [PMID 17145710]; NR1H3 (IP) [PMID 16189514]; CALM2 (IP) [PMID 16189514]; TAF1 (IP) [PMID 16713569]; TBP (IP) [PMID 16713569]; CREB1 (IP) [PMID 16189514]; JUN (Y2H) [PMID 17145710]; CALM3 (IP) [PMID 16189514]